plaunotol biosynthesis

Organism: Arabidopsis thaliana
Source: AraCyc PMN 17

Steps:
1. (2E,6E)-farnesyl pyrophosphate + isopentenyl pyrophosphate => geranylgeranyl pyrophosphate + pyrophosphate (EC 2.5.1.29; FARNESYLTRANSTRANSFERASE-RXN)
   enzyme: geranylgeranyl diphosphate synthase, encoded by SPS1 (AT1G78510); located in endoplasmic reticulum; evidence: PMID 12437513, 15653808, 15784989. Note: The Arabidopsis thaliana SPS1 gene was shown to encode a protein with polyprenyl diphosphate synthase activity [PMID 12437513, 15653808]. This was assessed both by phenotypical complementation of the Schizosaccharomyces pombe mutant strain Δdps1 and Δdls1 [PMID 15653808] (note that the recombinant protein was a 45-aminoacid mitochondrial targeting signal from Ppt1, which is known to be located in the mitochondria) and the purification and assay of a recombinant form of the protein [PMID 12437513]. In the latter experiment, it was shown that the enzyme can use FPP or GGPP as substrate and catalyzes the formation of a variety of polyprenyl diphosphate products ranging from C25 (geranylgeranyl pyrophosphate) to C45 (all-trans-nonaprenyl diphosphate) (SPP) but the majority is released as SPP especially when GGPP is used as the substrate [PMID 12437513]. Further enzyme characterization demonstrated that GGPP is preferred as a substrate over FPP [PMID 12437513]. Arabidopsis thaliana possesses two isozymes that catalyze the same reaction. SPS2 supplies the precursor of the plastoquinone side-chain, while SPS1 contributes to the biosynthesis of the ubiquinone side-chain [PMID 15784989].
   enzyme: geranylgeranyl pyrophosphate synthase, encoded by GGPS2 (AT2G23800); evidence: PMID 10759500, 9150607. Note: The Arabidopsis thaliana gene GGPS2 when expressed in recombinant E.coli was shown to encode for a protein catalyzing the condensation of farnesyl pyrophosphate (FPP) and isopentenyl pyrophosphate (IPP) to produce geranylgeranyl diphosphate (GGPP) [PMID 9150607]. In the same study, Arabidopsis GGPS2 was expressed in a strain of E.coli containing all the metabolic E. uredovora genes required for the biosynthesis of carotenoids from GGPP. This systems uses a visible screen (yellow color) to determine the expression of a protein with geranylgeranyl pyrophosphate synthase activity such as AtGGPS2 [PMID 9150607]. In planta, the protein was shown to be localized in the endoplasmic reticulum of epidermal cells and leaf guard cells, most likely in its membrane [PMID 10759500].
   enzyme: geranylgeranyl diphosphate synthase, encoded by AT1G36623, AT4G38460, AT3G14510, AT3G14530
   enzyme: geranylgeranyl diphosphate synthase, encoded by SPS2 (AT1G17050); located in chloroplast; evidence: PMID 15653808, 12437513, 15784989. Note: The Arabidopsis thaliana SPS2 gene was shown to encode a protein with polyprenyl diphosphate synthase activity [PMID 15653808]. This was assessed by phenotypical complementation of the Schizosaccharomyces pombe mutant strains Δdps1 and Δdls1 [PMID 15653808] (note that the recombinant protein was a 45-aminoacid mitochondrial targeting signal from Ppt1, which is known to be located in the mitochondria) and the purification and assay of a recombinant form of the protein [PMID 12437513]. Arabidopsis thaliana possesses two isozymes that catalyze the same reaction. SPS2 supplies the precursor of the plastoquinone side-chain, while SPS1 contributes to the biosynthesis of the ubiquinone side-chain [PMID 15784989]. Characterization of the enzyme in vitro shows that SPS2 can use FPP or GGPP as substrates and catalyzes the formation of a variety of polyprenyl diphosphate products ranging from C25 (geranylgeranyl pyrophosphate) to C45 (all-trans-nonaprenyl diphosphate) (SPP) but the majority is released as SPP [PMID 15784989], especially when GGPP is used as the substrate. GGPP is the preferred substrate over FPP for SPS2 [PMID 15784989] and SPS1[PMID 12437513]
   enzyme: geranylgeranyl pyrophosphate synthase, encoded by GGPS6 (AT1G49530); evidence: PMID 9349257, 10759500. Note: The Arabidopsis thaliana gene GGPS6 when expressed in recombinant E.coli was shown to encode for a protein catalyzing the condensation of farnesyl pyrophosphate (FPP) and isopentenyl pyrophosphate (IPP) to produce geranylgeranyl diphosphate (GGPP) [PMID 9349257]. In the same study, Arabidopsis GGPS6 was expressed in a strain of E.coli containing all the metabolic E. uredovora genes required for the biosynthesis of carotenoids from GGPP. This systems uses a visible screen (yellow color) to determine the expression of a protein with geranylgeranyl pyrophosphate synthase activity such as AtGGPS6 [PMID 9349257]. In planta, the protein was shown to be localized in the mitochondria of hypocotyl epidermal cells [PMID 10759500].
   enzyme: geranylgeranyl pyrophosphate synthase, encoded by GGPS3 (AT3G14550); evidence: PMID 10759500. Note: The Arabidopsis thaliana gene GGPS3 when expressed in recombinant E.coli was shown to encode for a protein catalyzing the condensation of farnesyl pyrophosphate (FPP) and isopentenyl pyrophosphate (IPP) to produce geranylgeranyl diphosphate (GGPP) [PMID 10759500]. In planta, this geranylgeranyl pyrophosphate synthase was shown to be translocated into pea chloroplasts; a result that was confirmed by the detection of the GFP-fused protein in the chloroplasts of epidermal cells and leaf guard cells, and in the etioplasts of roots [PMID 10759500].
   enzyme: farnesyltranstransferase, encoded by AT3G20160, AT3G32040, AT2G18620, AT3G29430
   enzyme: farnesyltranstransferase, encoded by FTA (AT3G59380); evidence: PMID 11500541, 15469499
   enzyme: geranylgeranyl pyrophosphate synthase, encoded by GGPS1 (AT4G36810); evidence: PMID 10759500, 8016276. Note: The Arabidopsis thaliana gene GGPS1 when expressed in recombinant E.coli was shown to encode for a protein catalyzing the condensation of farnesyl pyrophosphate (FPP) and isopentenyl pyrophosphate (IPP) to produce geranylgeranyl diphosphate (GGPP) [PMID 10759500]. In planta, the protein was shown to be localized in the chloroplasts of epidermal cells and leaf guard cells, and in the etioplasts of roots [PMID 10759500].
   enzyme: geranylgeranyl pyrophosphate synthase, encoded by GGPS4 (AT2G18640); evidence: PMID 10759500. Note: The Arabidopsis thaliana gene GGPS4 when expressed in recombinant E.coli was shown to encode for a protein catalyzing the condensation of farnesyl pyrophosphate (FPP) and isopentenyl pyrophosphate (IPP) to produce geranylgeranyl diphosphate (GGPP) [PMID 10759500]. In planta, this geranylgeranyl pyrophosphate synthase was shown to be localized in the endoplasmic reticulum of epidermal cells and leaf guard cells, most likely in its membrane [PMID 10759500].
2. geranylgeranyl pyrophosphate + H2O => geranylgeraniol + pyrophosphate (EC 3.1.7.5; RXN-10627)
   enzyme: geranylgeranyl diphosphate diphosphatase, encoded by AT1G67600, AT3G02600, AT1G24350, AT3G21610, AT3G12685, AT3G61770
3. geranylgeraniol + a reduced [NADPH-hemoprotein reductase] + dioxygen => plaunotol + an oxidized [NADPH-hemoprotein reductase] + H2O (EC 1.14.14.146; RXN-10626)
   no enzyme is linked to this step in the database

Genes (22): SPS1, GGPS2, AT1G36623, GGR, AT3G14510, SPS2, GGPS6, GGPS3, AT3G20160, FTA, AT3G32040, AT2G18620, GGPS1, AT3G29430, AT3G14530, GGPS4, AT1G67600, LPP3, AT1G24350, AT3G21610, AT3G12685, AT3G61770

Identifier: PWY-6691
Pathway class: Diterpenoid Biosynthesis
References: PMID 19782428, 16445953, 15855831, 18845620, 15746576, 17691055, 18805546, 18451506

Summary:
Plaunotol is the bioactive compound responsible for the medicinal properties found in Croton stellatopilosus, a Thai medicinal plant. plaunotol is an acyclic diterpene alcohol which is formed from four isoprenoid units. (2E,6E)-farnesyl pyrophosphate and isopentenyl pyrophosphate molecules are condensed by the enzyme Geranylgeranyl pyrophosphate synthase (GGPPS). This reaction results in the formation of the product geranylgeranyldiphosphate (GGPP) [PMID 19782428]. This is followed by a two step monodephosphorylation of GGPP to form geranylgeraniol [PMID 16445953]. The final step is catalyzed by GGOH 18-hydroxylase to form plaunotol. plaunotol shows broad spectrum inhibition of acute gastric and duodenal ulcers [PMID 15855831]. It also helps the healing of the chronic gastric ulcers by reducing the size of ulcers, reduced secretion of gastric juice, acid and pepsin, reviewed here [PMID 18845620]. It also significantly helps the regeneration of mucosa. Several papers report the positive effects of plaunotol on colon cancer [PMID 15746576], [PMID 17691055], [PMID 18805546]. The purification of plaunotol is a patented procedure, the elucidation of the biosynthesis of this compound is underway and the above pathway shows the last few steps. A few of the enzymes in the precursor methylerythritol phosphate pathway I has also been isolated, cloned and characterized [PMID 18451506]. Expression studies on these enzymes have shown their localization to be leaf and twig specific and absent in roots. Some of the enzyme sequences show the presence of chloroplast targeting sequences [PMID 19782428].
